Cottret2010_S_muelleri_Met_Net (BioModels MODEL1011080000) (part 1 of 2)

Publication: PMID 20838465

This is metabolic network reconstruction of Sulcia muelleri described in the article
Graph-Based Analysis of the Metabolic Exchanges between Two Co-Resident Intracellular Symbionts, Baumannia cicadellinicola and Sulcia muelleri, with Their Insect Host, Homalodisca coagulata.
Cottret L, Milreu PV, Acuña V, Marchetti-Spaccamela A, Stougie L, Charles H, Sagot MF. PLoS Comput Biol. 2010 Sep 2;6(9). pii: e1000904. PMID: 20838465 , DOI: 10.1371/journal.pcbi.1000904
Abstract:
Endosymbiotic bacteria from different species can live inside cells of the same eukaryotic organism. Metabolic exchanges occur between host and bacteria but also between different endocytobionts. Since a complete genome annotation is available for both, we built the metabolic network of two endosymbiotic bacteria, Sulcia muelleri and Baumannia cicadellinicola, that live inside specific cells of the sharpshooter Homalodisca coagulata and studied the metabolic exchanges involving transfers of carbon atoms between the three. We automatically determined the set of metabolites potentially exogenously acquired (seeds) for both metabolic networks. We show that the number of seeds needed by both bacteria in the carbon metabolism is extremely reduced. Moreover, only three seeds are common to both metabolic networks, indicating that the complementarity of the two metabolisms is not only manifested in the metabolic capabilities of each bacterium, but also by their different use of the same environment. Furthermore, our results show that the carbon metabolism of S. muelleri may be completely independent of the metabolic network of B. cicadellinicola. On the contrary, the carbon metabolism of the latter appears dependent on the metabolism of S. muelleri, at least for two essential amino acids, threonine and lysine. Next, in order to define which subsets of seeds (precursor sets) are sufficient to produce the metabolites involved in a symbiotic function, we used a graph-based method, PITUFO, that we recently developed. Our results highly refine our knowledge about the complementarity between the metabolisms of the two bacteria and their host. We thus indicate seeds that appear obligatory in the synthesis of metabolites are involved in the symbiotic function. Our results suggest both B. cicadellinicola and S. muelleri may be completely independent of the metabolites provided by the co-resident endocytobiont to produce the carbon backbone of the metabolites provided to the symbiotic system (ie., thr and lys are only exploited by B. cicadellinicola to produce its proteins).
This model was downloaded as a supplement to the article. The id of the Aspartate aminotransferase reactions, ASPAMINOTRANS__45__RXN, was duplicated and had to be changed to ASPAMINOTRANS__45__RXN_a and ASPAMINOTRANS__45__RXN_b, indicating reactions associated witht the genes GO2720342 and SMGWSS_210_aspC, respectively, to make the model valid SBML.


Species
- 2-oxobutanoate: symbol _2__45__OXOBUTANOATE; initial 0
- pyruvate: symbol PYRUVATE; initial 0
- 2-aceto-2-hydroxy-butyrate: symbol _2__45__ACETO__45__2__45__HYDROXY__45__BUTYRATE; initial 0
- CO2: symbol CARBON__45__DIOXIDE; initial 0
- D-glyceraldehyde-3-phosphate: symbol GAP; initial 0
- NAD+: symbol NAD; initial 0
- phosphate: symbol __124__Pi__124__; initial 0
- 1,3-diphosphateglycerate: symbol DPG; initial 0
- NADH: initial 0
- L-arginino-succinate: symbol L__45__ARGININO__45__SUCCINATE; initial 0
- L-arginine: symbol ARG; initial 0
- fumarate: symbol FUM; initial 0
- H2O: symbol WATER; initial 0
- 2,3-dihydroxy-3-methylvalerate: symbol _1__45__KETO__45__2__45__METHYLVALERATE; initial 0
- 2-keto-3-methyl-valerate: symbol _2__45__KETO__45__3__45__METHYL__45__VALERATE; initial 0
- 2-ketoglutarate: symbol _2__45__KETOGLUTARATE; initial 0
- L-leucine: symbol LEU; initial 0
- L-glutamate: symbol GLT; initial 0
- 2-ketoisocaproate: symbol _2K__45__4CH3__45__PENTANOATE; initial 0
- coenzyme A: symbol CO__45__A; initial 0
- succinyl-CoA: symbol SUC__45__COA; initial 0
- acetyl-CoA: symbol ACETYL__45__COA; initial 0
- shikimate-3-phosphate: symbol SHIKIMATE__45__5P; initial 0
- phosphoenolpyruvate: symbol PHOSPHO__45__ENOL__45__PYRUVATE; initial 0
- 5-enolpyruvyl-shikimate-3-phosphate: symbol _3__45__ENOLPYRUVYL__45__SHIKIMATE__45__5P; initial 0
- 1-(o-carboxyphenylamino)-1'-deoxyribulose-5'-phosphate: symbol CARBOXYPHENYLAMINO__45__DEOXYRIBULOSE__45__P; initial 0
- indole-3-glycerol-phosphate: symbol INDOLE__45__3__45__GLYCEROL__45__P; initial 0
- indole: symbol INDOLE; initial 0
- L-serine: symbol SER; initial 0
- L-tryptophan: symbol TRP; initial 0
- chorismate: symbol CHORISMATE; initial 0
- L-glutamine: symbol GLN; initial 0
- anthranilate: symbol ANTHRANILATE; initial 0
- H+: symbol PROTON; initial 0
- L-2,3-dihydrodipicolinate: symbol _2__45__3__45__DIHYDRODIPICOLINATE; initial 0
- NAD(P)H: symbol NADH__45__P__45__OR__45__NOP; initial 0
- tetrahydrodipicolinate: symbol DELTA1__45__PIPERIDEINE__45__2__45__6__45__DICARBOXYLATE; initial 0
- NAD(P)+: symbol NAD__45__P__45__OR__45__NOP; initial 0
- 5-phosphoribosyl 1-pyrophosphate: symbol PRPP; initial 0
- diphosphate: symbol PPI; initial 0
- N-(5'-phosphoribosyl)-anthranilate: symbol N__45__5__45__PHOSPHORIBOSYL__45__ANTHRANILATE; initial 0
- 3-deoxy-D-arabino-heptulosonate-7-phosphate: symbol _3__45__DEOXY__45__D__45__ARABINO__45__HEPTULOSONATE__45__7__45__P; initial 0
- 3-dehydroquinate: symbol DEHYDROQUINATE; initial 0
- 2,3-dihydroxy-isovalerate: symbol DIOH__45__ISOVALERATE; initial 0
- 2-keto-isovalerate: symbol _2__45__KETO__45__ISOVALERATE; initial 0
- L-glutamate γ-semialdehyde: symbol L__45__GLUTAMATE_GAMMA__45__SEMIALDEHYDE; initial 0
- pyrroline 5-carboxylate: symbol L__45__DELTA1__45__PYRROLINE_5__45__CARBOXYLATE; initial 0
- 2-isopropylmalate: symbol _3__45__CARBOXY__45__3__45__HYDROXY__45__ISOCAPROATE; initial 0
- isopropylmaleate: symbol CPD__45__9451; initial 0
- all-trans-octaprenyl diphosphate: symbol OCTAPRENYL__45__DIPHOSPHATE; initial 0
- 1,4-dihydroxy-2-naphthoate: symbol DIHYDROXYNAPHTHOATE; initial 0
- demethylmenaquinone-8: symbol DEMETHYLMENAQUINONE; initial 0
- L,L-diaminopimelate: symbol LL__45__DIAMINOPIMELATE; initial 0
- meso-diaminopimelate: symbol MESO__45__DIAMINOPIMELATE; initial 0
- 3-isopropylmalate: symbol _2__45__D__45__THREO__45__HYDROXY__45__3__45__CARBOXY__45__ISOCAPROATE; initial 0
- N-acetyl-L-glutamate: symbol ACETYL__45__GLU; initial 0
- 3-dehydro-shikimate: symbol _3__45__DEHYDRO__45__SHIKIMATE; initial 0
- NADPH: initial 0
- shikimate: symbol SHIKIMATE; initial 0
- NADP+: symbol NADP; initial 0
- carbamoyl-phosphate: symbol CARBAMOYL__45__P; initial 0
- N-acetyl-L-ornithine: symbol N__45__ALPHA__45__ACETYLORNITHINE; initial 0
- N-acetyl-L-citrulline: symbol CPD__45__7224; initial 0
- N-acetylglutamyl-phosphate: symbol N__45__ACETYL__45__GLUTAMYL__45__P; initial 0
- N-acetyl-L-glutamate 5-semialdehyde: symbol CPD__45__469; initial 0
- homoserine: symbol HOMO__45__SER; initial 0
- ATP: initial 0
- O-phospho-L-homoserine: symbol O__45__PHOSPHO__45__L__45__HOMOSERINE; initial 0
- ADP: initial 0
- L-aspartate-semialdehyde: symbol L__45__ASPARTATE__45__SEMIALDEHYDE; initial 0
- 2-acetolactate: symbol _2__45__ACETO__45__LACTATE; initial 0
- N-succinyl-2-amino-6-ketopimelate: symbol N__45__SUCCINYL__45__2__45__AMINO__45__6__45__KETOPIMELATE; initial 0
- N-succinyl-L,L-2,6-diaminopimelate: symbol N__45__SUCCINYLLL__45__2__45__6__45__DIAMINOPIMELATE; initial 0
- S-adenosyl-L-methionine: symbol S__45__ADENOSYLMETHIONINE; initial 0
- S-adenosyl-L-homocysteine: symbol ADENOSYL__45__HOMO__45__CYS; initial 0
- menaquinone-8: symbol VITAMIN_K_2; initial 0
- L-aspartate: symbol L__45__ASPARTATE; initial 0
- L-aspartyl-4-phosphate: symbol L__45__BETA__45__ASPARTYL__45__P; initial 0
- oxaloacetate: symbol OXALACETIC_ACID; initial 0
- acetate: symbol ACET; initial 0
- L-ornithine: symbol L__45__ORNITHINE; initial 0
- citrulline: symbol L__45__CITRULLINE; initial 0
- AMP: initial 0
- L-threonine: symbol THR; initial 0
- ammonia: symbol AMMONIA; initial 0
- L-isoleucine: symbol ILE; initial 0
- succinate: symbol SUC; initial 0
- D-ribose-5-phosphate: symbol RIBOSE__45__5P; initial 0
- L-lysine: symbol LYS; initial 0
- prephenate: symbol PREPHENATE; initial 0
- phenylpyruvate: symbol PHENYL__45__PYRUVATE; initial 0
- D-erythrose-4-phosphate: symbol ERYTHROSE__45__4P; initial 0
- L-valine: symbol VAL; initial 0
- 2-isopropyl-3-oxosuccinate: symbol CPD__45__7100; initial 0
- HCO3-: symbol HCO3; initial 0
- L-phenylalanine: symbol PHE; initial 0

Reactions
1. Aspartate aminotransferase: 2-ketoglutarate + L-aspartate <=> oxaloacetate + L-glutamate
   GENE_ASSOCIATION: ( GO2720342 ) PROTEIN_ASSOCIATION: ( GO2720342-MONOMER ) SUBSYSTEM: aspartate degradation I SUBSYSTEM: superpathway of lysine, threonine and methionine biosynthesis I SUBSYSTEM: threonine biosynthesis SUBSYSTEM: aspartate biosynthesis SUBSYSTEM: isoleucine biosynthesis I PROTEIN_CLASS: 2.6.1.1 COFACTOR: OXALACETIC_ACID COFACTOR: _2__45__KETOGLUTARATE COFACTOR: GLT COFACTOR: L__45__ASPARTATE GENERIC: false TYPE: small HOLE: false
2. Succinyl-diaminopimelate desuccinylase: H2O + N-succinyl-L,L-2,6-diaminopimelate => L,L-diaminopimelate + succinate
   GENE_ASSOCIATION: NA PROTEIN_ASSOCIATION: NA PROTEIN_CLASS: 3.5.1.18 SUBSYSTEM: lysine biosynthesis I SUBSYSTEM: superpathway of lysine, threonine and methionine biosynthesis I SUBSYSTEM: aspartate superpathway PROTEIN_CLASS: 3.5.1.18 SIDE: SUC SIDE: WATER GENERIC: false TYPE: small HOLE: false
3. Aromatic amino acid transferase: L-glutamate + phenylpyruvate <=> 2-ketoglutarate + L-phenylalanine
   GENE_ASSOCIATION: ( SMGWSS_210_aspC ) PROTEIN_ASSOCIATION: ( putative aspartate aminotransferase ) PROTEIN_CLASS: 2.6.1.57 SUBSYSTEM: phenylalanine biosynthesis I SIDE: GLT SIDE: _2__45__KETOGLUTARATE COFACTOR: GLT COFACTOR: _2__45__KETOGLUTARATE GENERIC: false TYPE: small HOLE: false
4. Ketol-acid reductoisomerase: H+ + NADPH + 2-acetolactate => NADP+ + 2,3-dihydroxy-isovalerate
   GENE_ASSOCIATION: ( SMGWSS_262_ilvC ) PROTEIN_ASSOCIATION: ( ketol-acid reductoisomerase ) PROTEIN_CLASS: 1.1.1.86 SUBSYSTEM: superpathway of leucine, valine, and isoleucine biosynthesis SUBSYSTEM: valine biosynthesis SIDE: PROTON SIDE: NADPH SIDE: NADP COFACTOR: NADPH COFACTOR: NADP GENERIC: false TYPE: small HOLE: false
5. carbamoyl-phosphate synthetase (glutamine-hydrolysing): H2O + 2 ATP + L-glutamine + HCO3- => L-glutamate + 2 ADP + carbamoyl-phosphate + phosphate
   GENE_ASSOCIATION: ( SMGWSS_113_carB ) or ( SMGWSS_112_carA ) PROTEIN_ASSOCIATION: ( carbamyl phosphate synthase large subunit ) or ( carbamoyl phosphate synthase small subunit ) PROTEIN_CLASS: 6.3.5.5 SUBSYSTEM: arginine biosynthesis III SUBSYSTEM: arginine biosynthesis I SUBSYSTEM: arginine biosynthesis II (acetyl cycle) SIDE: WATER SIDE: ATP SIDE: GLN SIDE: GLT SIDE: ADP SIDE: __124__Pi__124__ COFACTOR: ATP COFACTOR: ADP COFACTOR: __124__Pi__124__ GENERIC: false TYPE: small HOLE: false
6. 3-isopropylmalate dehydrogenase: NAD+ + 3-isopropylmalate => 2-isopropyl-3-oxosuccinate + H+ + NADH
   GENE_ASSOCIATION: ( SMGWSS_040_leuB ) PROTEIN_ASSOCIATION: ( 3-isopropylmalate dehydrogenase ) PROTEIN_CLASS: 1.1.1.85 SUBSYSTEM: superpathway of leucine, valine, and isoleucine biosynthesis SUBSYSTEM: leucine biosynthesis SIDE: NAD SIDE: PROTON SIDE: NADH COFACTOR: NAD COFACTOR: NADH GENERIC: false TYPE: small HOLE: false
7. Chorismate mutase: chorismate => prephenate
   GENE_ASSOCIATION: ( SMGWSS_201_pheA ) PROTEIN_ASSOCIATION: ( putative prephenate dehydratase ) PROTEIN_CLASS: 5.4.99.5 SUBSYSTEM: phenylalanine biosynthesis I GENERIC: false TYPE: small HOLE: false
8. Acetylornithine aminotransferase: L-glutamate + N-acetyl-L-glutamate 5-semialdehyde => N-acetyl-L-ornithine + 2-ketoglutarate
   GENE_ASSOCIATION: ( SMGWSS_111_argD ) PROTEIN_ASSOCIATION: ( acetylornithine aminotransferase ) PROTEIN_CLASS: 2.6.1.11 SUBSYSTEM: ornithine biosynthesis SUBSYSTEM: arginine biosynthesis I SUBSYSTEM: arginine biosynthesis III SUBSYSTEM: arginine biosynthesis II (acetyl cycle) SIDE: _2__45__KETOGLUTARATE COFACTOR: GLT COFACTOR: _2__45__KETOGLUTARATE GENERIC: false TYPE: small HOLE: false
9. Acetylglutamate kinase: N-acetyl-L-glutamate + ATP => N-acetylglutamyl-phosphate + ADP
   GENE_ASSOCIATION: ( SMGWSS_115_argB ) PROTEIN_ASSOCIATION: ( acetylglutamate kinase ) PROTEIN_CLASS: 2.7.2.8 SUBSYSTEM: ornithine biosynthesis SUBSYSTEM: arginine biosynthesis I SUBSYSTEM: arginine biosynthesis III SUBSYSTEM: arginine biosynthesis II (acetyl cycle) SIDE: ATP SIDE: ADP COFACTOR: ATP COFACTOR: ADP GENERIC: false TYPE: small HOLE: false
10. Acetylornithine aminotransferase: L-ornithine + 2-ketoglutarate <=> L-glutamate γ-semialdehyde + L-glutamate
   GENE_ASSOCIATION: ( SMGWSS_111_argD ) PROTEIN_ASSOCIATION: ( acetylornithine aminotransferase ) PROTEIN_CLASS: 2.6.1.11 COFACTOR: _2__45__KETOGLUTARATE COFACTOR: GLT GENERIC: false TYPE: small HOLE: false
11. NA: 2-isopropyl-3-oxosuccinate => 2-ketoisocaproate + CO2
   GENE_ASSOCIATION: NA PROTEIN_ASSOCIATION: NA PROTEIN_CLASS: NA SUBSYSTEM: superpathway of leucine, valine, and isoleucine biosynthesis SUBSYSTEM: leucine biosynthesis SIDE: CARBON__45__DIOXIDE GENERIC: false TYPE: small HOLE: false
12. Phosphoribosylanthranilate isomerase: N-(5'-phosphoribosyl)-anthranilate => 1-(o-carboxyphenylamino)-1'-deoxyribulose-5'-phosphate
   GENE_ASSOCIATION: ( SMGWSS_122 ) PROTEIN_ASSOCIATION: ( putative tryptophan synthase, beta subunit (trpB)/anthranilate isomerase activity of trpC (trpF) ) PROTEIN_CLASS: 5.3.1.24 SUBSYSTEM: tryptophan biosynthesis GENERIC: false TYPE: small HOLE: false
13. 2,3,4,5-tetrahydropyridine-2-carboxylate N-succinyltransferase: succinyl-CoA + tetrahydrodipicolinate + H2O => coenzyme A + N-succinyl-2-amino-6-ketopimelate
   GENE_ASSOCIATION: ( SMGWSS_097_dapD ) PROTEIN_ASSOCIATION: ( 2, 3, 4, 5-tetrahydropyridine-2, 6-dicarboxylate ) PROTEIN_CLASS: 2.3.1.117 SUBSYSTEM: lysine biosynthesis I SUBSYSTEM: superpathway of lysine, threonine and methionine biosynthesis I SIDE: SUC__45__COA SIDE: WATER SIDE: CO__45__A COFACTOR: SUC__45__COA COFACTOR: CO__45__A GENERIC: false TYPE: small HOLE: false
14. 3-dehydroquinate dehydratase: 3-dehydroquinate => 3-dehydro-shikimate + H2O
   GENE_ASSOCIATION: ( SMGWSS_014_aroD ) PROTEIN_ASSOCIATION: ( 3-dehydroquinate dehydratase ) PROTEIN_CLASS: 4.2.1.10 SUBSYSTEM: chorismate biosynthesis SIDE: WATER GENERIC: false TYPE: small HOLE: false
15. Threonine synthase: O-phospho-L-homoserine + H2O => L-threonine + phosphate
   GENE_ASSOCIATION: ( SMGWSS_139_thrC ) PROTEIN_ASSOCIATION: ( threonine synthase ) PROTEIN_CLASS: 4.2.3.1 SUBSYSTEM: threonine biosynthesis from homoserine SUBSYSTEM: superpathway of lysine, threonine and methionine biosynthesis I SUBSYSTEM: threonine biosynthesis SUBSYSTEM: isoleucine biosynthesis I SIDE: WATER SIDE: __124__Pi__124__ GENERIC: false TYPE: small HOLE: false
16. Chorismate synthase: 5-enolpyruvyl-shikimate-3-phosphate => phosphate + chorismate
   GENE_ASSOCIATION: ( SMGWSS_132_aroC ) PROTEIN_ASSOCIATION: ( Chorismate synthase (5-enolpyruvylshikimate-3-phosphate phospholyase)//CHORISMATE-SYNTHASE-RXN//Chorismate synthase ) PROTEIN_CLASS: 4.2.3.5 SUBSYSTEM: chorismate biosynthesis SIDE: __124__Pi__124__ GENERIC: false TYPE: small HOLE: false
17. Tryptophan synthase: indole-3-glycerol-phosphate + L-serine <=> L-tryptophan + D-glyceraldehyde-3-phosphate + H2O
   GENE_ASSOCIATION: ( SMGWSS_122 ) or ( SMGWSS_121_trpA ) PROTEIN_ASSOCIATION: ( putative tryptophan synthase, beta subunit (trpB)/anthranilate isomerase activity of trpC (trpF) ) or ( Tryptophan synthase alpha chain//TRYPSYN-RXN//Tryptophan synthase ) PROTEIN_CLASS: 4.2.1.20 GENERIC: false TYPE: small HOLE: false
18. Branched-chain amino acid aminotransferase: 2-ketoglutarate + L-valine <=> 2-keto-isovalerate + L-glutamate
   GENE_ASSOCIATION: ( SMGWSS_098_ilvE ) PROTEIN_ASSOCIATION: ( branched-chain amino acid aminotransferase ) PROTEIN_CLASS: 2.6.1.42 SUBSYSTEM: superpathway of leucine, valine, and isoleucine biosynthesis SUBSYSTEM: valine biosynthesis SIDE: _2__45__KETOGLUTARATE SIDE: GLT COFACTOR: _2__45__KETOGLUTARATE COFACTOR: GLT GENERIC: false TYPE: small HOLE: false
19. 2-dehydro-3-deoxyphosphoheptonate aldolase: D-erythrose-4-phosphate + H2O + phosphoenolpyruvate => phosphate + 3-deoxy-D-arabino-heptulosonate-7-phosphate
   GENE_ASSOCIATION: ( SMGWSS_200 ) PROTEIN_ASSOCIATION: ( putative phospho-2-dehydro-3-deoxyheptonate aldolase (aroG)/chorismate mutase (pheA) ) PROTEIN_CLASS: 2.5.1.54 SUBSYSTEM: chorismate biosynthesis SIDE: WATER SIDE: PHOSPHO__45__ENOL__45__PYRUVATE SIDE: __124__Pi__124__ GENERIC: false TYPE: small HOLE: false
20. Ornithine carbamoyltransferase: carbamoyl-phosphate + L-ornithine <=> phosphate + citrulline
   GENE_ASSOCIATION: ( SMGWSS_114_argF ) PROTEIN_ASSOCIATION: ( putative ornithine carbamoyltransferase ) PROTEIN_CLASS: 2.1.3.3 SUBSYSTEM: citrulline degradation SUBSYSTEM: arginine biosynthesis I SUBSYSTEM: arginine biosynthesis II (acetyl cycle) SIDE: __124__Pi__124__ GENERIC: false TYPE: small HOLE: false
21. Prephenate dehydratase: prephenate => CO2 + phenylpyruvate + H2O
   GENE_ASSOCIATION: ( SMGWSS_201_pheA ) PROTEIN_ASSOCIATION: ( putative prephenate dehydratase ) PROTEIN_CLASS: 4.2.1.51 SUBSYSTEM: phenylalanine biosynthesis I SIDE: CARBON__45__DIOXIDE SIDE: WATER GENERIC: false TYPE: small HOLE: false
22. argininosuccinate synthetase: ATP + citrulline + L-aspartate => AMP + diphosphate + L-arginino-succinate
   GENE_ASSOCIATION: ( SMGWSS_109 ) PROTEIN_ASSOCIATION: ( putative argininosuccinate synthase (argG)/acetyltransferase activity of N-acetylglutamate synthase (argA) ) PROTEIN_CLASS: 6.3.4.5 SUBSYSTEM: arginine biosynthesis III SUBSYSTEM: arginine biosynthesis I SUBSYSTEM: arginine biosynthesis II (acetyl cycle) SIDE: ATP SIDE: L__45__ASPARTATE SIDE: AMP SIDE: PPI COFACTOR: ATP COFACTOR: AMP COFACTOR: PPI GENERIC: false TYPE: small HOLE: false
23. Aspartate-semialdehyde dehydrogenase: L-aspartyl-4-phosphate + NADPH => phosphate + L-aspartate-semialdehyde + NADP+
   GENE_ASSOCIATION: ( SMGWSS_202_asd ) PROTEIN_ASSOCIATION: ( aspartate semialdehyde dehydrogenase ) PROTEIN_CLASS: 1.2.1.11 SUBSYSTEM: lysine biosynthesis I SUBSYSTEM: superpathway of lysine, threonine and methionine biosynthesis I SUBSYSTEM: homoserine biosynthesis SUBSYSTEM: threonine biosynthesis SUBSYSTEM: isoleucine biosynthesis I SIDE: NADPH SIDE: __124__Pi__124__ SIDE: NADP COFACTOR: NADPH COFACTOR: NADP GENERIC: false TYPE: small HOLE: false
24. Diaminopimelate decarboxylase: meso-diaminopimelate => L-lysine + CO2
   GENE_ASSOCIATION: ( SMGWSS_130_lysA ) PROTEIN_ASSOCIATION: ( diaminopimelate decarboxylase ) PROTEIN_CLASS: 4.1.1.20 SUBSYSTEM: lysine biosynthesis I SUBSYSTEM: superpathway of lysine, threonine and methionine biosynthesis I SIDE: CARBON__45__DIOXIDE GENERIC: false TYPE: small HOLE: false
25. ribose-phosphate diphosphokinase: ATP + D-ribose-5-phosphate => AMP + 5-phosphoribosyl 1-pyrophosphate
   GENE_ASSOCIATION: ( SMGWSS_028_prsA ) PROTEIN_ASSOCIATION: ( ribose-phosphate pyrophosphokinase ) PROTEIN_CLASS: 2.7.6.1 SUBSYSTEM: PRPP biosynthesis I SIDE: ATP COFACTOR: ATP COFACTOR: AMP GENERIC: false TYPE: small HOLE: false
26. Branched-chain amino acid aminotransferase: 2-ketoglutarate + L-isoleucine <=> L-glutamate + 2-keto-3-methyl-valerate
   GENE_ASSOCIATION: ( SMGWSS_098_ilvE ) PROTEIN_ASSOCIATION: ( branched-chain amino acid aminotransferase ) PROTEIN_CLASS: 2.6.1.42 SUBSYSTEM: superpathway of leucine, valine, and isoleucine biosynthesis SUBSYSTEM: isoleucine biosynthesis from threonine SUBSYSTEM: isoleucine biosynthesis I SIDE: _2__45__KETOGLUTARATE COFACTOR: _2__45__KETOGLUTARATE COFACTOR: GLT GENERIC: false TYPE: small HOLE: false
27. dihydrodipicolinate synthase: L-aspartate-semialdehyde + pyruvate => 2 H2O + L-2,3-dihydrodipicolinate
   GENE_ASSOCIATION: ( SMGWSS_174_dapA ) PROTEIN_ASSOCIATION: ( Dihydrodipicolinate synthase (DHDPS)//DIHYDRODIPICSYN-RXN//Dihydrodipicolinate synthase ) PROTEIN_CLASS: 4.2.1.52 SUBSYSTEM: lysine biosynthesis I SUBSYSTEM: superpathway of lysine, threonine and methionine biosynthesis I SIDE: PYRUVATE SIDE: WATER GENERIC: false TYPE: small HOLE: false